RHEA:49072: dibenzothiophene monooxygenase

Enzyme classification: EC 1.14.14.21, dibenzothiophene monooxygenase
Equation: dibenzothiophene + 2 FMNH2 + 2 O2 = dibenzothiophene 5,5-dioxide + 2 FMN + 2 H2O + 2 H(+)
Left side:
- dibenzothiophene: CHEBI:23681; formula C12H8S, charge 0; SMILES c1ccc2c(c1)sc1ccccc12
- 2 x FMNH2 [FMNH2(2−)]: CHEBI:57618; formula C17H21N4O9P, charge -2; SMILES Cc1cc2c(cc1C)N(C[C@H](O)[C@H](O)[C@H](O)COP(=O)([O-])[O-])c1[nH]c(=O)[nH]c(=O)c1N2
- 2 x O2 [dioxygen]: CHEBI:15379; formula O2, charge 0; SMILES O=O
Right side:
- dibenzothiophene 5,5-dioxide [dibenzothiophene sulfone]: CHEBI:90356; formula C12H8O2S, charge 0; SMILES O=S1(=O)c2ccccc2-c2ccccc21
- 2 x FMN [FMN(3−)]: CHEBI:58210; formula C17H18N4O9P, charge -3; SMILES Cc1cc2nc3c(=O)[n-]c(=O)nc-3n(C[C@H](O)[C@H](O)[C@H](O)COP(=O)([O-])[O-])c2cc1C
- 2 x H2O [water]: CHEBI:15377; formula H2O, charge 0; SMILES O
- 2 x H(+) [hydron]: CHEBI:15378; formula H, charge 1; SMILES [H+]
Reaction SMILES (left to right): C1=CC2=C(C=C1)C1=C\C=C/C=C\1S2.CC1=C(C)C=C2C(=C1)NC1=C(NC(=O)NC1=O)N2C[C@H](O)[C@H](O)[C@H](O)COP(=O)([O-])[O-].CC1=C(C)C=C2C(=C1)NC1=C(NC(=O)NC1=O)N2C[C@H](O)[C@H](O)[C@H](O)COP(=O)([O-])[O-].O=O.O=O>>O=S1(=O)C2=C(C=CC=C2)C2=C\C=C/C=C\21.CC1=C(C)C=C2C(=C1)/N=C1/C(=O)[N-]C(=O)N=C1N2C[C@H](O)[C@H](O)[C@H](O)COP(=O)([O-])[O-].CC1=C(C)C=C2C(=C1)/N=C1/C(=O)[N-]C(=O)N=C1N2C[C@H](O)[C@H](O)[C@H](O)COP(=O)([O-])[O-].[H]O[H].[H]O[H].[H+].[H+]
Status: approved, chemically balanced.
Cross-references: MetaCyc RXN-17496; KEGG R11163
Comment: Multi-step reaction: RHEA:49076 and RHEA:49080.

Enzymes curated in Swiss-Prot (5 proteins, 4 organisms):
- Mycolicibacterium goodii (Mycobacterium goodii): dszC, Dibenzothiophene monooxygenase (B2CML6; experimental; PMID:19144512)
- Rhodococcus erythropolis (Arthrobacter picolinophilus): dszC, Dibenzothiophene monooxygenase (A0A0C6DRW4; experimental); dszC, Dibenzothiophene monooxygenase (Q0ZIH5; experimental; PMID:24975806)
- Rhodococcus erythropolis (strain XP): dszC, Dibenzothiophene monooxygenase (Q6WNP1; experimental; PMID:24470304)
- Rhodococcus qingshengii: dszC, Dibenzothiophene monooxygenase (P54998; experimental; PMID:8824615, PMID:9634856)

Literature: PMID:24470304, PMID:25627402, PMID:9634856
